microRNA: hsa-miR-296-5p
Species: Homo sapiens
Database: miRTarBase
Content: experimentally tested microRNA to target interactions; genes are those of the organism named

Repressed targets with strong evidence (20):
- VEGFA (vascular endothelial growth factor A): qRT-PCR, Western blot; PMID 26500043
- CDX1 (caudal type homeobox 1): Immunohistochemistry, Luciferase reporter assay, Microarray, qRT-PCR, Western blot (site AGUGUGGCUCCUGUGGGCCCA, AGUGUGGCUCCUGUCACGTGA); PMID 23353818
- CASP8 (caspase 8): Immunoprecipitaion, Luciferase reporter assay, qRT-PCR; PMID 27927008
- KDR (kinase insert domain receptor): qRT-PCR, Western blot; PMID 26500043
- S100B (S100 calcium binding protein B): Luciferase reporter assay, qRT-PCR, Western blot; PMID 27186401
- FGFR1 (fibroblast growth factor receptor 1): Immunohistochemistry, Luciferase reporter assay, qRT-PCR, Western blot; PMID 27714806
- BBC3 (BCL2 binding component 3): Luciferase reporter assay, qRT-PCR, Western blot (site AGGGGGTGGCCAGGAGGGGCCCA); PMID 21633093
- PIN1 (peptidylprolyl cis/trans isomerase, NIMA-interacting 1): Luciferase reporter assay; PMID 24915000, 32584920
- SCRIB (scribble planar cell polarity protein): Luciferase reporter assay (site tcccgggggtggggttcagacc, tccgccccctggggttcagacc); PMID 21643016
- NOTCH1 (notch receptor 1): qRT-PCR, Western blot; PMID 26500043
- NGFR (nerve growth factor receptor): Immunoprecipitaion, Luciferase reporter assay, qRT-PCR; PMID 27927008
- IKBKE (inhibitor of nuclear factor kappa B kinase subunit epsilon): Luciferase reporter assay (site GTGCCAGTGTCTTGGGGCCCC); PMID 22114321
- PLK1 (polo like kinase 1): Luciferase reporter assay, Western blot (site GGGGCCC, CCGGCGG); PMID 26549165
- HMGA1 (high mobility group AT-hook 1): Luciferase reporter assay; PMID 26898758
- WNK4 (WNK lysine deficient protein kinase 4): Luciferase reporter assay, qRT-PCR, Western blot (site UCUCCCCCACACCAGGGCCCA, UAUCCCCCACACCAAAUUCUA); PMID 20561597
- ELAVL1 (ELAV like RNA binding protein 1): Luciferase reporter assay (site caccaaugggaauggaccaaaga, ucugguuugggaaauaccaaaga); PMID 26898797
- BAX (BCL2 associated X, apoptosis regulator): Other, luciferasereporterassay, westernblotting, qrt-pcr; Other, luciferasereporterassay, westernblotting, qrt-pcr (site GAUCAUGAAGACAGGGGCCCU); PMID 20485139, 31433907
- HGS (hepatocyte growth factor-regulated tyrosine kinase substrate): Luciferase reporter assay, Western blot (site CUGCGAGUGAGGGGGGGCCUU, CUGGGUGUGGCCUGGGGCUCC); qRT-PCR, Western blot; PMID 18977327, 26500043
- DLL4 (delta like canonical Notch ligand 4): qRT-PCR, Western blot; PMID 26500043
- SND1 (staphylococcal nuclease and tudor domain containing 1): Luciferase reporter assay, Western blotting, Immunohistochemistry (IHC), qRT-PCR; PMID 33652459

Weak evidence from HITS-CLIP, PMID 19536157 (10):
- ACVRL1 (activin A receptor like type 1)
- CDC42EP4 (CDC42 effector protein 4)
- SRSF10 (serine and arginine rich splicing factor 10)
- GIGYF1 (GRB10 interacting GYF protein 1)
- TOM1 (target of myb1 membrane trafficking protein)
- SUSD2 (sushi domain containing 2)
- MFRP (membrane frizzled-related protein)
- ZDHHC8 (zDHHC palmitoyltransferase 8)
- PSMF1 (proteasome inhibitor subunit 1)
- CHCHD4 (coiled-coil-helix-coiled-coil-helix domain containing 4)

Weak evidence from HITS-CLIP, PMID 23313552 (2):
B4GALT1, OSCAR

Weak evidence from HITS-CLIP, PMID 23824327 (7):
ADAMTS13, ARL4C, ELAVL3, GOSR2, NAA15, PLEKHA2, TOGARAM2

Weak evidence from HITS-CLIP, PMID 27418678 (2):
- PCNP (PEST proteolytic signal containing nuclear protein)
- RPRD2 (regulation of nuclear pre-mRNA domain containing 2)

Weak evidence from PAR-CLIP, PMID 20371350 (2):
NFIC, RNF44

Weak evidence from PAR-CLIP, PMID 22012620 (6):
ARHGAP42, TMEM86A, SLC12A7, ZDHHC15, POLR2E, S100A2

Weak evidence from PAR-CLIP, PMID 22291592 (1):
DPY19L1

Weak evidence from PAR-CLIP, PMID 23446348 (3):
- VPS37B (VPS37B subunit of ESCRT-I)
- LUZP1 (leucine zipper protein 1)
- KCTD12 (potassium channel tetramerization domain containing 12)

Weak evidence from PAR-CLIP, PMID 23592263 (13):
- SUMF2 (sulfatase modifying factor 2)
- NXN (nucleoredoxin)
- MTSS2 (MTSS I-BAR domain containing 2)
- DNLZ (DNL-type zinc finger)
- SYT2 (synaptotagmin 2)
- GNB2 (G protein subunit beta 2)
- SP1 (Sp1 transcription factor)
- MTFMT (mitochondrial methionyl-tRNA formyltransferase)
- VAMP1 (vesicle associated membrane protein 1)
- SETD1B (SET domain containing 1B, histone lysine methyltransferase)
- COPS7B (COP9 signalosome subunit 7B)
- ARL8A (ARF like GTPase 8A)
- SOX12 (SRY-box transcription factor 12)

Weak evidence from PAR-CLIP, PMID 23708386 (1):
VPS51

Weak evidence from PAR-CLIP, PMID 26701625 (7):
- KLHDC10 (kelch domain containing 10)
- RNF40 (ring finger protein 40)
- RTL10 (retrotransposon Gag like 10)
- SLC7A5 (solute carrier family 7 member 5)
- TRIM41 (tripartite motif containing 41)
- TRMU (tRNA mitochondrial 2-thiouridylase)
- ZCCHC3 (zinc finger CCHC-type containing 3)

Weak evidence from PAR-CLIP, PMID 27292025 (2):
- NFIX (nuclear factor I X)
- REEP4 (receptor accessory protein 4)
